EC 3.6.1.B11: multiple site diadenosine 5',5'''-P1,P6-hexaphosphate hydrolase (BRENDA)
Reaction: P1,P6-bis(5'-adenosyl)hexaphosphate + H2O = adenosine 5'-tetraphosphate + ADP
Class: Hydrolases > Acting on acid anhydrides > In phosphorus-containing anhydrides
Synonyms: APS1, diadenosine 5',5'''-P1,P6-hexaphosphate hydrolase

Ingram, S.W.; Stratemann, S.A.; Barnes, L.D. Schizosaccharomyces pombe Aps1, a diadenosine 5',5'''-P1, P6-hexaphosphate hydrolase that is a member of the nudix (MutT) family of hydrolases: cloning of the gene and characterization of the purified enzyme (1999), Biochemistry, 38, 3649-3655.
Organisms: Schizosaccharomyces pombe
Protein: aps1 (Q09790)
Natural substrates and products: P1,P5-bis(5'-adenosyl)pentaphosphate + H2O -> ATP + ADP; P1,P6-bis(5'-adenosyl)hexaphosphate + H2O -> adenosine 5'-tetraphosphate + ADP
Substrates and products: the enzyme has limited activity on P1,P4-bis(5'-adenosyl)tetraphosphate and negligible activity on P1,P3-bis(5'-adenosyl)triphosphate, ADP-ribose, and NADH. Aps1 catalyzes the hydrolysis of mononucleotides with decreasing activity in order from p5A to AMP; P1,P5-bis(5'-adenosyl)pentaphosphate + H2O -> ATP + ADP (P1,P6-bis(5'-adenosyl)hexaphosphate and P1,P5-bis(5'-adenosyl)pentaphosphate being the preferred substrates. 88.7% of the activity with P1,P6-bis(5'-adenosyl)hexaphosphate); P1,P6-bis(5'-adenosyl)hexaphosphate + H2O -> adenosine 5'-tetraphosphate + ADP (P1,P6-bis(5'-adenosyl)hexaphosphate and P1,P5-bis(5'-adenosyl)pentaphosphate being the preferred substrates; product: P1,P4-bis(5'-adenosyl)tetraphosphate and ADP are the major products. ATP is a minor product resulting from a direct, symmetrical cleavage of P1,P6-bis(5'-adenosyl)hexaphosphate. No hydrolysis of P1,P6-bis(5'-adenosyl)hexaphosphate to P1,P6-bis(5'-adenosyl)pentaphosphate and AMP. Most of the AMP present in this reaction must arise from the hydrolysis of the initial reaction products)
Metals and ions: Ca2+ (1 mM CaCl2, 45% of the activity with 0.1-1 mM MnCl2); Co2+ (1 mM CoCl2, 45% of the activity with 0.1-1 mM MnCl2); Mg2+ (1 mM MgCl2, 45% of the activity with 0.1-1 mM MnCl2); Mn2+ (optimal hydrolysis of P1,P6-bis(5'-adenosyl)hexaphosphate in the presence of 0.1-1 mM MnCl2. Gradual decrease to about 1/3 maximum activity at 5 mM)
KM: 0.019 mM for P1,P6-bis(5'-adenosyl)hexaphosphate (pH 7.6, 37°C); 0.022 mM for P1,P5-bis(5'-adenosyl)pentaphosphate (pH 7.6, 37°C)
kcat: 1.7 s-1 for P1,P5-bis(5'-adenosyl)pentaphosphate (pH 7.6, 37°C); 2 s-1 for P1,P6-bis(5'-adenosyl)hexaphosphate (pH 7.6, 37°C)
kcat/KM: 77 mM-1 s-1 for P1,P5-bis(5'-adenosyl)pentaphosphate (pH 7.6, 37°C); 105 mM-1 s-1 for P1,P6-bis(5'-adenosyl)hexaphosphate (pH 7.6, 37°C)
Subunits: monomer (1 * 23724, calculated from sequence)
Molecular weight: 23724 Da (1 * 23724, calculated from sequence)
pH optimum: 7.6 (hydrolysis of P1,P6-bis(5'-adenosyl)hexaphosphate)
pH range: 6.1-8.1 (pH 6.1: about 60% of maximal activity, pH 8.1: about 35% of maximal activity)
pI: 9.49 (calculated from sequence)
Cloning: expression in Escherichia coli
Names used: APS1; diadenosine 5',5'''-P1,P6-hexaphosphate hydrolase

Garza, J.A.; Ilangovan, U.; Hinck, A.P.; Barnes, L.D. Kinetic, dynamic, ligand binding properties, and structural models of a dual-substrate specific nudix hydrolase from Schizosaccharomyces pombe (2009), Biochemistry, 48, 6224-6239.
Organisms: Schizosaccharomyces pombe
Substrates and products: P1,P6-bis(5'-adenosyl)hexaphosphate + H2O -> adenosine 5'-tetraphosphate + ADP (degrades P1,P6-bis(5'-adenosyl)hexaphosphate and P1,P5-bis(5'-adenosyl)pentaphosphate, in preference to other diadenosine polyphosphates. The initial 31 residues of Aps1 are not involved in substrate binding or catalysis with respect to P1,P6-bis(5'-adenosyl)hexaphosphate)
KM: 0.00219 mM for P1,P6-bis(5'-adenosyl)hexaphosphate (pH 8.0, 37°C, His10-tagged truncated mutant enzyme DELTA2-31); 0.00222 mM for P1,P6-bis(5'-adenosyl)hexaphosphate (pH 8.0, 37°C, His10-tagged truncated mutant enzyme DELTA2-19); 0.00284 mM for P1,P6-bis(5'-adenosyl)hexaphosphate (pH 8.0, 37°C, wild-type enzyme); 0.00329 mM for P1,P6-bis(5'-adenosyl)hexaphosphate (pH 8.0, 37°C, His10-tagged full length recombinant enzyme)
kcat: 0.46 s-1 for P1,P6-bis(5'-adenosyl)hexaphosphate (pH 8.0, 37°C, His10-tagged truncated mutant enzyme DELTA2-31); 0.67 s-1 for P1,P6-bis(5'-adenosyl)hexaphosphate (pH 8.0, 37°C, wild-type enzyme); 0.69 s-1 for P1,P6-bis(5'-adenosyl)hexaphosphate (pH 8.0, 37°C, His10-tagged full length recombinant enzyme); 0.89 s-1 for P1,P6-bis(5'-adenosyl)hexaphosphate (pH 8.0, 37°C, His10-tagged truncated mutant enzyme DELTA2-19)
kcat/KM: 2.23 mM-1 s-1 for P1,P6-bis(5'-adenosyl)hexaphosphate (pH 8.0, 37°C, His10-tagged truncated mutant enzyme DELTA2-31); 4.67 mM-1 s-1 for P1,P6-bis(5'-adenosyl)hexaphosphate (pH 8.0, 37°C, His10-tagged truncated mutant enzyme DELTA2-19); 21.2 mM-1 s-1 for P1,P6-bis(5'-adenosyl)hexaphosphate (pH 8.0, 37°C, His10-tagged full length recombinant enzyme); 23.7 mM-1 s-1 for P1,P6-bis(5'-adenosyl)hexaphosphate (pH 8.0, 37°C, wild-type enzyme)
Variants: E93Qaps1DELTA2-19 (mutant has 0.0003 times the hydrolase activity toward P1,P6-bis(5'-adenosyl)hexaphosphate as compared to wild-type enzyme)
pH optimum: 8 (assay at)
Temperature optimum: 37 °C (assay at)
Cloning: cloning of His10-tagged aps1, aps1DELTA2-19, and aps1DELTA2-31, expression in Escherichia coli
Purification: wild-type Aps1, His10-tagged Aps1, and truncated forms of Aps1
Names used: APS1